L-tryptophan biosynthesis in Alteromonas mediterranea (strain DSM 17117 / CIP 110805 / LMG 28347 / Deep ecotype)

Class: Amino-acid biosynthesis

Sub-pathway: L-tryptophan from chorismate
Step 5 of 5: Tryptophan synthase beta chain, gene trpB (MADE_1006880), UniProt B4S1J4, EC 4.2.1.20
  (1S,2R)-1-C-(indol-3-yl)glycerol 3-phosphate + L-serine = D-glyceraldehyde 3-phosphate + L-tryptophan + H2O [RHEA:10532]
  Cofactors: pyridoxal 5'-phosphate
  Evidence for the pathway: by sequence model
